Pathway figure: Working model of the Smac-mimetic IAP-inhibitors in radiosensitization
Paper: Molecularly Targeted Radiosensitization of Human Prostate Cancer by Modulating Inhibitor of Apoptosis. Yao Dai, et al. Clin Cancer Res. ;14(23):7701-7710. PMC2605643, F6

Caption: Working model of the Smac-mimetic IAP-inhibitors in radiosensitization. SH-130 enhances ionizing radiation-induced apoptosis via the intrinsic (mitochondrion) pathway, by inhibiting XIAP/cIAP-1 activity and blocking caspase activation. On the other hand, SH-130 blocks NF-κB activation induced by TNFα as well as ionizing radiation, indicating the suppression effect of radiation-mediated pro-survival signaling that attenuates apoptosis.
